Caption: (for the most recent review see [], only the latest references are included in the legend). ESR components (orange) are shown in the context of GNB structure and biogenesis pathways (). OMPs are shown in solid dark blue, while lipoproteins are shown with pattern fill. Stress (red stars) can directly or indirectly (through inhibition of a biogenesis pathway) activate ESRs. Solid arrows represent signaling events that are relatively well-established and dashed lines represent proposed events that not yet fully understood.(A) Rcs (regulator of capsule synthesis). The OM sensory lipoprotein RcsF and the IM negative regulator IgaA are central to regulation of RcsCDB phosphorelay, in which RcsC is the hybrid histidine kinase, RcsD the phosphotransfer and RcsB, the cytoplasmic transcriptional response regulator. RcsB works as a homodimer or as a heterodimer with RcsA. In the absence of stress, IgaA keeps the system inactive by repressing the phosphotransfer protein RcsD []. In response to stress or when it accumulates at the IM, RcsF interacts with the periplasmic domain of IgaA, releasing the inhibition of phosphorelay. At the OM, the Bam complex assembles RcsF in a complex with OMPs, resulting in partial surface exposure. This topology allows RcsF to monitor the integrity of the LPS layer. While a growing body of evidence suggests that RcsF is not a sensor of Bam complex activity [], it remains unknown whether periplasmic retention of RcsF increases signaling.(B) Cpx (conjugative pilus expression). CpxAR is a classical two-component system with positive (NlpE) and negative (CpxP) regulators. The OM lipoprotein NlpE is only required to sense a subset of cues, such as lipoprotein biogenesis defects. When export of NlpE is compromised, it interacts directly with the periplasmic domain of CpxA histidine kinase, leading to phosphorylation of the transcriptional response regulator CpxR [,]. CpxA can also be activated by PG defects or IM-mistargeted OMPs; however, the underlying mechanism remains unknow. Periplasmic CpxP is both an effector and negative regulator of CpxA and provides negative feedback, helping to fine-tune Cpx output. While some misfolded proteins help to titrate CpxP and promote signaling, attenuation of CpxP is not generally required for CpxA activation.(C) σE. σE is the extracytoplasmic function (ECF) alternative σ factor. In the absence of stress, the transmembrane anti-σ factor RseA inhibits σE. The signaling pathway relies on regulated proteolysis of RseA by DegS, RseP, and ClpXP proteases. PDZ domains of DegS recognize the YxF motif of periplasmic uOMPs, initiating a proteolytic cascade. Defects in biosynthesis and export of LPS synergistically induce σE. While the precise underlying mechanism is unknown, it involves releasing RseB inhibition of DegS-dependent RseA cleavage.
Paper: HOMEOSTASIS OF THE GRAM-NEGATIVE CELL ENVELOPE. Shreya Saha, et al. Curr Opin Microbiol. ;61:99-106. PMC8577651, F1
Pathway figure: Molecular architecture and mechanism of ESRs
